2-hydroxybiphenyl degradation

5 reactions in ModelSEED biochemistry, ordered through shared intermediates.

1. 2-hydroxybiphenyl,NADH:oxygen oxidoreductase (3-hydroxylating) (rxn02786): NADH + O2 + H+ + 2-Biphenylol => H2O + NAD + 3-Phenylcatechol. EC 1.14.13.44
2. 2,3-dihydroxybiphenyl dioxygenase (rxn19238): O2 + 3-Phenylcatechol => H+ + 2-hydroxy-6-oxo-6-phenyl-2,4-hexadienoate. EC 1.13.11.39
3. RXN-13319.c (rxn23578): 2-hydroxy-6-oxo-6-phenyl-2,4-hexadienoate <=> 2,6-Dioxo-6-phenylhexa-3-enoate. dG'0 -3.9 +/- 0.2 kcal/mol (eQuilibrator)
4. 2,6-dioxo-6-phenylhexa-3-enoate benzoylhydrolase (rxn18912): H2O + 2,6-Dioxo-6-phenylhexa-3-enoate => H+ + Benzoate + 2-keto-4-pentenoate. EC 3.7.1.8; dG'0 -13.0 +/- 0.5 kcal/mol (eQuilibrator)
5. unnamed reaction (rxn41777): H2O + 2,6-Dioxo-6-phenylhexa-3-enoate => H+ + Benzoate + (2Z)-2-hydroxypenta-2,4-dienoate. dG'0 -8.5 +/- 0.5 kcal/mol (eQuilibrator)

Classes: Aromatic Compound Degradation; Degradation/Utilization/Assimilation